myristoyl-CoA(4-) (Homo sapiens): relations recorded in Recon X
These relations were computed from reaction records, so a cited paper may support only one of the underlying steps.

myristoyl-CoA(4-) is produced from 3-oxopalmitoyl-CoA(4-) [PMID 1121274, 1679347, 3194209, 6378901, 8241273, 10706581]; FAD [PMID 20195903, 20490924]; coenzyme A(4-) [PMID 1121274, 1679347, 3194209, 6378901, 7876265, 8241273 and 7 more]; lauroyl-CoA(4-) [PMID 2669958, 11756679, 15507492]; malonyl-CoA(5-) [PMID 2669958, 11756679, 15507492]; palmitoyl-CoA(4-) [PMID 7876265, 11411544, 20195903, 20490924]; tetradecanoate; trans-tetradec-2-enoyl-CoA(4-) [PMID 12654921].
myristoyl-CoA(4-) is used to produce (S)-3-hydroxytetradecanoyl-CoA [PMID 11427448]; acetyl-CoA(4-) [PMID 2565344, 11411544, 20195903, 20490924]; coenzyme A(4-) [PMID 2669958, 11756679, 12403251, 15507492, 15653102, 19137688]; hydrogen peroxide [PMID 6240978, 7876265, 11411544, 17603022]; lauroyl-CoA(4-) [PMID 11411544, 20195903, 20490924]; palmitoyl-CoA(4-) [PMID 2669958, 11756679, 15507492]; trans-tetradec-2-enoyl-CoA(4-) [PMID 1774065, 3597357, 6240978, 7876265, 12654921, 17603022]; ubiquinol-10 [PMID 1774065, 3597357, 6240978, 7876265, 17603022].
myristoyl-CoA(4-) reacts with (R)-carnitine [PMID 12403251, 15653102, 19137688]; FAD [PMID 2565344, 11427448, 20195903, 20490924]; coenzyme A(4-) [PMID 2565344, 11411544, 20195903, 20490924]; coenzyme Q10 [PMID 1774065, 3597357, 6240978, 7876265, 17603022]; malonyl-CoA(5-) [PMID 2669958, 11756679, 15507492].